MNXR163768: 2-[(L-alanin-3-ylcarbamoyl)methyl]-2-hydroxybutanedioate carboxy-lyase (2-[(2-aminoethylcarbamoyl)methyl]-2-hydroxybutanedioate-forming)

Reaction: CO2 (MNXM13) + 2-[(2-aminoethylcarbamoyl)methyl]-2-hydroxybutanedioate (MNXM746920) = H(+) (MNXM1) + 2-[(L-alanin-3-ylcarbamoyl)methyl]-2-hydroxybutanedioate (MNXM746919)
Mass and charge balanced.
Compounds:
- CO2 (MNXM13; chebi:16526), CO2, charge 0, SMILES O=C=O
- 2-[(2-aminoethylcarbamoyl)methyl]-2-hydroxybutanedioate (MNXM746920; chebi:142970), C8H13N2O6, charge -1, SMILES [NH3+]CCNC(=O)C[C@](O)(CC(=O)[O-])C(=O)[O-]
- H(+) (MNXM1; mnx:PROTON), H, charge 1, SMILES [H+]
- 2-[(L-alanin-3-ylcarbamoyl)methyl]-2-hydroxybutanedioate (MNXM746919; chebi:142969), C9H12N2O8, charge -2, SMILES [NH3+][C@@H](CNC(=O)C[C@](O)(CC(=O)[O-])C(=O)[O-])C(=O)[O-]
EC numbers: 4.1.1.117 (2-[(L-alanin-3-ylcarbamoyl)methyl]-2-hydroxybutanedioate decarboxylase); 4.1.1.y

The same reaction in each source database:
- KEGG R12309 (2-[(L-alanin-3-ylcarbamoyl)methyl]-2-hydroxybutanedioate carboxy-lyase (2-[(2-aminoethylcarbamoyl)methyl]-2-hydroxybutanedioate-forming)): 2-[(L-Alanin-3-ylcarbamoyl)methyl]-2-hydroxybutanedioate <=> 2-[(2-Aminoethylcarbamoyl)methyl]-2-hydroxybutanedioate + CO2
- MetaCyc RXN-19821: 2-[(L-alanin-3-ylcarbamoyl)methyl]-2-hydroxybutanedioate + H+ => 2-[(2-aminoethylcarbamoyl)methyl]-2-hydroxybutanedioate + CO2
- Rhea 59120: 2-[(L-alanin-3-ylcarbamoyl)methyl]-2-hydroxybutanedioate + H(+) = 2-[(2-aminoethylcarbamoyl)methyl]-2-hydroxybutanedioate + CO2
- ModelSEED rxn45949: H+ + 2-({[(2S)-2-amino-2-carboxyethyl]carbamoyl}methyl)-2-hydroxybutanedioate = CO2 + 2-[(2-aminoethylcarbamoyl)methyl]-2-hydroxybutanedioate
